ModelSEED model template for fungi. Each reaction is followed by the functional roles that bring it into a model.

Farnesyldiphosphate <=> PPi + Pentalenene (rxn01656; conditional)
Farnesyldiphosphate <=> PPi + Trichodiene (rxn01657; conditional)
Farnesyldiphosphate <=> PPi + Aristolochene (rxn01658; conditional)
Farnesyldiphosphate <=> PPi + (+)-delta-Cadinene (rxn01661; conditional)
H2O + Supraene <=> Tetrahymanol (rxn02064; conditional)
2-trans,6-trans-Farnesol <=> 2-cis,6-trans-Farnesol (rxn02338; conditional)
  requires: farnesol 2-isomerase (EC 5.2.1.9)
Squalene 2,3-oxide <=> Lupeol (rxn04327; conditional)
Squalene 2,3-oxide <=> beta-Amyrin (rxn04330; conditional)
Squalene 2,3-oxide <=> alpha-Amyrin (rxn04332; conditional)
Farnesyldiphosphate <=> PPi + Vetispiradiene (rxn04379; conditional)
Supraene <=> Diploptene (rxn05070; conditional)
H2O + Supraene <=> 22-Hopanol (rxn05071; conditional)
Farnesyldiphosphate <=> PPi + Amorpha-4,11-diene (rxn07446; conditional)
H2O + Farnesyldiphosphate <=> PPi + Germacradienol (rxn07462; conditional)
Farnesyldiphosphate <=> PPi + (-)-Germacrene D (rxn07463; conditional)
Farnesyldiphosphate <=> PPi + (+)-Germacrene A (rxn07464; conditional)
Farnesyldiphosphate <=> PPi + epi-Isozizaene (rxn07621; conditional)
H2O + Farnesyldiphosphate <=> PPi + Nerolidol (rxn11885; conditional)
Farnesyldiphosphate <=> PPi + Humulene (rxn12056; conditional)
Farnesyldiphosphate <=> PPi + gamma-Humulene (rxn12181; conditional)
Farnesyldiphosphate <=> PPi + Caryophyllene (rxn12182; conditional)
Farnesyldiphosphate <=> PPi + Longifolene (rxn12183; conditional)
Farnesyldiphosphate <=> PPi + Germacrene B (rxn12186; conditional)
Farnesyldiphosphate <=> PPi + beta-Selinene (rxn12187; conditional)
Farnesyldiphosphate <=> PPi + (+)-Valencene (rxn14163; conditional)
Farnesyldiphosphate <=> PPi + beta-Farnesene (rxn14215; conditional)
H2O + Farnesyldiphosphate <=> PPi + Levomenol (rxn14233; conditional)
Farnesyldiphosphate <=> PPi + alpha-Farnesene (rxn14294; conditional)

These steps belong to the pathway Sesquiterpenoid and triterpenoid biosynthesis.